L-threonine degradation via oxydo-reductase pathway in Rhizobium etli (strain ATCC 51251 / DSM 11541 / JCM 21823 / NBRC 15573 / CFN 42)

Class: Amino-acid degradation

Sub-pathway: glycine from L-threonine
Step 1 of 2: L-threonine 3-dehydrogenase, gene tdh (RHE_CH02951), UniProt Q2K618, EC 1.1.1.103
  L-threonine + NAD(+) = (2S)-2-amino-3-oxobutanoate + NADH + H(+) [RHEA:13161]
  Cofactors: Zn(2+)
  Location: Cytoplasm
  Function: Catalyzes the NAD(+)-dependent oxidation of L-threonine to 2-amino-3-ketobutyrate.
  Evidence for the pathway: by sequence model
